MNXR187233: reaction in the MetaNetX namespace

Reaction: Reduced flavin + O2 + 1-deoxycapsidiol = Flavin + capsidiol + H2O
Not balanced or not checked.
Compounds:
- Reduced flavin (MNXM728242; seedM:cpd21035), C12H11N4O2*, charge 0, SMILES [*]N1C2=CC(C)=C(C)C=C2NC2C(=O)NC(=O)N=C21
- O2 (MNXM735438; chebi:15379), O2, charge 0, SMILES O=O
- 1-deoxycapsidiol (MNXM9611; chebi:72638), C15H24O, charge 0, SMILES C=C(C)[C@@H]1CC=C2CC[C@@H](O)[C@@H](C)[C@@]2(C)C1
- Flavin (MNXM729101; seedM:cpd11630), C12H9N4O2*, charge 0, SMILES [*]N1C2=CC(C)=C(C)C=C2N=C2C(=O)NC(=O)N=C21
- capsidiol (MNXM733415; chebi:28283), C15H24O2, charge 0, SMILES C=C(C)[C@@H]1CC=C2[C@H](O)C[C@@H](O)[C@@H](C)[C@@]2(C)C1
- H2O (WATER; mnx:WATER), H2O, charge 0, SMILES [H]O[H]

The same reaction in each source database:
- ModelSEED rxn47043: O2 + Reduced flavin + 1-deoxy-capsidiol = H2O + H+ + Capsidiol + Flavin
